Pathway: GMP biosynthesis
Organism: Clostridium kluyveri (strain ATCC 8527 / DSM 555 / NBRC 12016 / NCIMB 10680 / K1)

Class: Purine metabolism

Sub-pathway: GMP from XMP (L-Gln route)
Step 1 of 1: GMP synthase [glutamine-hydrolyzing], gene guaA (CKL_0466), UniProt A5N5D9, EC 6.3.5.2
  XMP + L-glutamine + ATP + H2O = GMP + L-glutamate + AMP + diphosphate + 2 H(+) [RHEA:11680]
  Function: Catalyzes the synthesis of GMP from XMP.
  Evidence for the pathway: by sequence model
